p300, CREB complex

Organism: Homo sapiens

Reactions it takes part in:
[p300, CREB complex:NFKB1, RELA complex + acetyl] + Histone deacetylase 3 => NFKB1, RELA Complex
[p300, CREB complex:NFKB1, RELA complex + acetyl] + Histone deacetylase 3 => RELA,NFKB1 Complex

Regulation:
NFKB1,RELA complex activates (+) [p300, CREB complex:NFKB1, RELA complex + acetyl]
NFKB1, RELA Complex activates (+) [p300, CREB complex:NFKB1, RELA complex + acetyl]
p300, CREB complex activates (+) [RELA,NFKB1 Complex:an acetyl-[acp]]

Subunits:
CREB-binding protein (CREBBP, UniProt Q92793), EC 2.3.1.48. Acetylates histones, giving a specific tag for transcriptional activation. Also acetylates non-histone proteins, like NCOA3 and FOXO1. Binds specifically to phosphorylated CREB and enhances its transcriptional activity toward cAMP-responsive genes. Acts as a coactivator of ALX1 in the presence of EP300.
Histone acetyltransferase p300 (EP300, UniProt Q09472), EC 2.3.1.48. Functions as histone acetyltransferase and regulates transcription via chromatin remodeling. Acetylates all four core histones in nucleosomes. Histone acetylation gives an epigenetic tag for transcriptional activation. Mediates cAMP-gene regulation by binding specifically to phosphorylated CREB protein. Also functions as acetyltransferase for nonhistone targets. Acetylates 'Lys-131' of ALX1 and acts as its coactivator in the presence of CREBBP. Acetylates SIRT2 and is proposed to indirectly increase the transcriptional activity of TP53 through acetylation and subsequent attenuation of SIRT2 deacetylase function. Acetylates HDAC1 leading to its inactivation and modulation of transcription. Acts as a TFAP2A-mediated transcriptional coactivator in presence of CITED2. Plays a role as a coactivator of NEUROD1-dependent transcription of the secretin and p21 genes and controls terminal differentiation of cells in the intestinal epithelium. Promotes cardiac myocyte enlargement. Can also mediate transcriptional repression. Binds to and may be involved in the transforming capacity of the adenovirus E1A protein. In case of HIV-1 infection, it is recruited by the viral protein Tat. Regulates Tat's transactivating activity and may help inducing chromatin remodeling of proviral genes. Acetylates FOXO1 and enhances its transcriptional activity.